Reaction: 4-Hydroxybenzoate + all-trans-Hexaprenyl diphosphate <-> Diphosphate + 3-Hexaprenyl-4-hydroxybenzoate (SABIO-RK)
Pathways: Ubiquinone and other terpenoid-quinone biosynthesis
KEGG Reaction: R05616